Deoxyribose-phosphate aldolase (gene DEOC, UniProt Q8DWZ0, HMDBP12292); also called DERA, 2-deoxy-D-ribose 5-phosphate aldolase, Phosphodeoxyriboaldolase, Deoxyriboaldolase

Organism: Streptococcus agalactiae 2603V/R
EC: 4.1.2.4
Specific function: Catalyzes a reversible aldol reaction between acetaldehyde and D-glyceraldehyde 3-phosphate to generate 2-deoxy-D-ribose 5-phosphate.
Domains: DeoC (PF01791)

Pathways:
2-deoxy-D-ribose 1-phosphate degradation; pentose phosphate pathway

Associated metabolites:
2-Deoxy-D-ribose

Gene Ontology:
Biological process: carbohydrate catabolic process; deoxyribonucleotide catabolic process; deoxyribose phosphate catabolic process
Cellular component: cytoplasm
Molecular function: deoxyribose-phosphate aldolase activity

References:
PMID 12200547